BioModels MODEL2302150001: Mechanotransduction Map (part 2 of 2)

PAthway representing mechanotransduction

26. re26 (negative influence): TWIST1 [nucleus] (protein) => IL1B [nucleus]
   “Twist Regulates Cytokine Gene Expression through a Negative Feedback Loop that Represses NFkappaB Activity” mammal cytokine:IL1beta,TNFalpha
27. re27 (positive influence):  NFKB1 [nucleus] (active) => IL1B [nucleus]
   “Twist Regulates Cytokine Gene Expression through a Negative Feedback Loop that Represses NFkappaB Activity”
28. re28 (negative influence): TWIST1 [nucleus] (protein) => TNF [nucleus]
29. re29 (positive influence):  NFKB1 [nucleus] (active) => TNF [nucleus]
30. re30 (positive influence): RHOA [cytosol] (active) => ROCK1 [cytosol]
   KEGG Regulation of actin cytoskeleton - Reference pathway
31. re31: MYL2 [cytosol] => MYL2 (phosphorylated) [cytosol]
   catalysts: ROCK1 [cytosol], MYLK [cytosol]
   KEGG
32. re32 (unknown positive influence): MYL2 (phosphorylated) [cytosol] => ACTB [cytosol]
   KEGG
33. re33 (unknown positive influence): ROCK1 [cytosol] => MAPK8 [cytosol]
   KEGG
34. re34 (positive influence): RHOA [cytosol] (active) => DIAPH1 [cytosol]
   KEGG Focal adhesion - Reference pathway
35. re35 (unknown positive influence): DIAPH1 [cytosol] => ACTB [cytosol]
   KEGG
36. re36 (positive influence): RHOA [cytosol] (active) => PIKFYVE [cytosol]
   KEGG Focal adhesion - Reference pathway
37. re37 (positive influence): PIKFYVE [cytosol] => PIP2 [cytosol]
   KEGG
38. re38 (positive influence): PIP2 [cytosol] => VCL [cytosol]
   KEGG Regulation of actin cytoskeleton
39. re39 (unknown positive influence): PIP2 [cytosol] => ACTB [cytosol]
   KEGG
40. re40: LIMK1 [cytosol] => LIMK1 (phosphorylated) [cytosol]
   catalysts: ROCK1 [cytosol], PAK1 [cytosol]
   KEGG
41. re41: CFL1 [cytosol] => CFL1 (phosphorylated) [cytosol]
   inhibitor: LIMK1 (phosphorylated) [cytosol]
42. re42 (negative influence): RHOA [cytosol] (active) => RAC1 [cytosol]
   KEGG, RHOA，Focal adhesion - Reference pathway Regulation of actin cytoskeleton - Reference pathway
43. re43 (positive influence): RAC1 [cytosol] => PAK1 [cytosol]
44. re44 (positive influence): PI4P5K [cytosol] => PIP2 [cytosol]
45. re45 (negative influence): PIP2 [cytosol] => GSN [cytosol]
   KEGG Regulation of actin cytoskeleton
46. re46 (positive influence): DIAPH1 [cytosol] => PFN [cytosol]
   KEGG，RhoA，Regulation of actin cytoskeleton，
47. re47 (positive influence): RAC1 [cytosol] => BAIAP2 [cytosol]
48. re48 (positive influence): BAIAP2 [cytosol] => WASF2 [cytosol]
49. re49 (positive influence): WASF2 [cytosol] => ARPC5 [cytosol]
50. re50 (positive influence): RAC1 [cytosol] => PI4P5K [cytosol]
51. re51 (negative influence): RAC1 [cytosol] => s152 [cytosol]
   KEGG Regulation of actin cytoskeleton
52. re52 (negative influence): s152 [cytosol] => s156 [cytosol]
53. re53 (positive influence): s156 [cytosol] => ARPC5 [cytosol]
54. re54 (positive influence): ROCK1 [cytosol] => PI4P5K [cytosol]
55. re55 (positive influence): ROCK1 [cytosol] => SLC9A1 [cytosol]
56. re56 (positive influence): SLC9A1 [cytosol] => RDX [cytosol]
57. re57 (positive influence): PIP2 [cytosol] => ACTN1 [cytosol]
58. re58 (negative influence): ROCK1 [cytosol] => PPP1CA [cytosol]
59. re59 (negative influence): PAK1 [cytosol] => MYLK [cytosol]
60. re60: MYL2 (phosphorylated) [cytosol] => MYL2 [cytosol]
   inhibitor: PPP1CA [cytosol]
61. re61 (positive influence): PAK1 [cytosol] => ARHGEF6 [cytosol]
   KEGG; Regulation of actin cytoskeleton - Reference pathway
62. re62 (positive influence): ARHGEF6 [cytosol] => GIT1 [cytosol]
63. re63 (negative influence): GIT1 [cytosol] => PXN [cytosol]
64. re64 (positive influence): ARHGEF6 [cytosol] => RAC1 [cytosol]
65. re65 (negative influence): PXN [cytosol] => ARHGEF12 [cytosol]
66. re66 (positive influence): ARHGEF12 [cytosol] => RHOA [cytosol] (active)
67. re67 (positive influence): ARHGEF6 [cytosol] => CDC42 [cytosol]
68. re68 (positive influence): CDC42 [cytosol] => PAK1 [cytosol]
69. re69 (positive influence): CDC42 [cytosol] => WASL [cytosol]
70. re70 (positive influence): WASL [cytosol] => ARPC5 [cytosol]
71. re71 (positive influence): CDC42 [cytosol] => DIAPH3 [cytosol]
72. re72 (positive influence): DIAPH3 [cytosol] => BAIAP2 [cytosol]
73. re73 (positive influence): BAIAP2 [cytosol] => ENAH [cytosol]
74. re74 (unknown positive influence): ENAH [cytosol] => ARPC5 [cytosol]
75. re75 (positive influence): CDC42 [cytosol] => IQGAP [cytosol]
76. re76 (positive influence): PTK2 (phosphorylated) [cytosol] (active) => ARHGEF12 [cytosol]
77. re77: SRC [cytosol] => SRC (phosphorylated) [cytosol]
   catalyst: PTK2 (phosphorylated) [cytosol]
78. re78: ARHGAP1 [cytosol] => ARHGAP1 (phosphorylated) [cytosol]
   catalyst: SRC (phosphorylated) [cytosol]
79. re79 (negative influence): ARHGAP1 (phosphorylated) [cytosol] => RHOA [cytosol] (active)
80. re80:  PXN [cytosol] =>  PXN (phosphorylated) [cytosol]
   catalyst: PTK2 (phosphorylated) [cytosol]
81. re81 (negative influence): CAPN2 [cytosol] => TLN1 [cytosol]
82. re82 (unknown positive influence): PTK2 (phosphorylated) [cytosol] (active) => CAPN2 [cytosol]
83. re83 (positive influence): PTK2 (phosphorylated) [cytosol] (active) => PIK3CA [cytosol]
   KEGG，FAK， Focal adhesion - Reference pathway
84. re84 (positive influence): PIK3CA [cytosol] => PIP3 [cytosol]
85. re85 (positive influence): PIP3 [cytosol] => VAV1 [cytosol]
86. re88 (positive influence): PIP3 [cytosol] => ILK [cytosol]
87. re89 (positive influence): PIP3 [cytosol] => PDK1 [cytosol]
88. re90 (positive influence): PIP3 [cytosol] => AKT1 [cytosol]
89. re91 (positive influence): ILK [cytosol] => AKT1 [cytosol]
90. re92 (negative influence): AKT1 [cytosol] => GSK3B [cytosol]
91. re93 (transcription): CCND1 [nucleus] (gene) => CCND1 [nucleus] (RNA)
   trigger (required activator)s: CTNNB1 [nucleus], JUN [cytosol], ELK1 [cytosol]
92. re94 (negative influence): GSK3B [cytosol] => CTNNB1 [cytosol]
93. re95 (positive influence): PDK1 [cytosol] => AKT1 [cytosol]
94. re98 (positive influence): MAPK8 [cytosol] => JUN [cytosol]
95. re99 (positive influence): BCAR1 [cytosol] => CRK [cytosol]
96. re100 (positive influence): CRK [cytosol] => RAPGEF1 [cytosol]
97. re101 (positive influence): RAPGEF1 [cytosol] => RAP1A [cytosol]
98. re102 (positive influence): RAP1A [cytosol] => BRAF [cytosol]
99. re103 (positive influence): BRAF [cytosol] => MAP2K1 [cytosol]
100. re104 (positive influence): MAP2K1 [cytosol] => ERK1/2 [cytosol]
101. re105 (positive influence): ERK1/2 [cytosol] => ELK1 [cytosol]
102. re106 (transcription): cIAPs [nucleus] (gene) => cIAPs [nucleus] (RNA)
   trigger (required activator): ELK1 [cytosol]
   KEGG，Focal adhension
103. re107 (positive influence): PTK2 (phosphorylated) [cytosol] (active) => BCAR1 [cytosol]
   Focal adhesion - Reference pathway
104. re108 (positive influence): RAP1A [cytosol] => MAPK8 [cytosol]
105. re109 (positive influence): CRK [cytosol] => DOCK1 [cytosol]
106. re111 (positive influence): Shc [cytosol] => GRB2 [cytosol]
107. re112 (positive influence): GRB2 [cytosol] => Sos [cytosol]
108. re113 (positive influence): Sos [cytosol] => HRAS [cytosol]
109. re114 (positive influence): HRAS [cytosol] => RAF1 [cytosol]
110. re115 (negative influence): RAF1 [cytosol] => BAD [cytosol]
111. re116 (positive influence): RAF1 [cytosol] => MAP2K1 [cytosol]
112. re117 (negative influence): MAP2K1 [cytosol] => BAD [cytosol]
113. re118 (positive influence): ERK1/2 [cytosol] => BCL2 [cytosol]
114. re119 (positive influence): PTK2 (phosphorylated) [cytosol] (active) => Shc [cytosol]
   Focal adhesion - Reference pathway
115. re120 (positive influence): PTK2 (phosphorylated) [cytosol] (active) => GRB2 [cytosol]
   Focal adhesion - Reference pathway
116. re122 (positive influence): HRAS [cytosol] => PIK3CA [cytosol]
117. re123 (positive influence): CRK [cytosol] =>  PXN [cytosol]
118. re124 (positive influence):  NFKB1 [nucleus] (active) => c-IAP1/2 [nucleus]
119. re125 (positive influence):  NFKB1 [nucleus] (active) => CFLAR [nucleus]
120. re126 (positive influence):  NFKB1 [nucleus] (active) =>  XIAP [nucleus]
121. re127 (positive influence):  NFKB1 [nucleus] (active) => BCL2L1 [nucleus]
122. re128 (positive influence):  NFKB1 [nucleus] (active) => NFKB2 [nucleus]
123. re129 (positive influence):  NFKB1 [nucleus] (active) => BCL2 [nucleus]
124. re130 (positive influence):  NFKB1 [nucleus] (active) => GADD45B [nucleus]
125. re131 (positive influence):  NFKB1 [nucleus] (active) => TNFAIP3 [nucleus]
126. re132 (positive influence):  NFKB1 [nucleus] (active) => PLAU [nucleus]
127. re133 (positive influence):  NFKB1 [nucleus] (active) => NFKBIA [nucleus]
128. re134 (positive influence):  NFKB1 [nucleus] (active) =>  IL8 [nucleus]
129. re135 (positive influence):  NFKB1 [nucleus] (active) => CCL13  [nucleus]
130. re136 (positive influence):  NFKB1 [nucleus] (active) => TRAF1 [nucleus]
131. re137 (positive influence):  NFKB1 [nucleus] (active) => BCL2A1 [nucleus]
132. re138 (positive influence):  NFKB1 [nucleus] (active) => CCL4 [nucleus]
133. re139 (positive influence):  NFKB1 [nucleus] (active) => ICAM1 [nucleus]
134. re140 (positive influence):  NFKB1 [nucleus] (active) => TNFSF13B [nucleus]
135. re141 (positive influence):  NFKB1 [nucleus] (active) => VCAM1 [nucleus]
136. re142 (positive influence):  NFKB1 [nucleus] (active) => CXCL2 [nucleus]
137. re143 (positive influence):  NFKB1 [nucleus] (active) => CXCL12 [nucleus]
138. re144 (positive influence):  NFKB1 [nucleus] (active) => PTGS2 [nucleus]
139. re145 (positive influence):  NFKB1 [nucleus] (active) => CCL21 [nucleus]
140. re146 (positive influence):  NFKB1 [nucleus] (active) => CCL19 [nucleus]
141. re147: CHUK [cytosol] => CHUK (phosphorylated) [cytosol]
   trigger (required activator)s: force [extracellular region], s215 [cytosol]
   catalysts: MAP3K14 [cytosol], BTK [cytosol]
   KEGG；NF-KAPPAB Signaling pathway
142. re148 (positive influence): PICALM [cytosol] => PHKG [cytosol]
   KEGG；Calcium signaling pathway - Reference pathway
143. re149 (positive influence): PICALM [cytosol] => ADCY1 [cytosol]
   KEGG；Calcium signaling pathway - Reference pathway
144. re150 (positive influence): PICALM [cytosol] => PDE1 [cytosol]
   KEGG；Calcium signaling pathway - Reference pathway
145. re151 (positive influence): Ca2+ [cytosol] => PTK2B [cytosol]
146. re152 (positive influence): Ca2+ [cytosol] => IP3 3K [cytosol]
147. re153 (positive influence): Ca2+ [cytosol] => PKC [cytosol]
148. re154 (positive influence): Ca2+ [cytosol] => PICALM [cytosol]
149. re155 (positive influence): Ca2+ [cytosol] => TNC [cytosol]
150. re156 (positive influence): PICALM [cytosol] => MYLK [cytosol]
151. re157 (positive influence): s220 [cytosol] => s215 [cytosol]
152. re158 (positive influence): s244 [cytosol] => s215 [cytosol]
   KEGG；NF-KAPPAB Signaling pathway
153. re159 (positive influence): IL1B [cytosol] => IL1R1 [cytosol]
154. re160 (positive influence): IL1R1 [cytosol] => s244 [cytosol]
155. re161 (positive influence): TNF [extracellular region] => TNFRSF1A [plasma membrane]
156. re162 (positive influence): TNFRSF1A [plasma membrane] => s220 [cytosol]
157. re163 (positive influence): LPS(G-) [extracellular region] => CD14 [plasma membrane]
158. re164 (positive influence): CD14 [plasma membrane] => TLR4 [plasma membrane]
159. re165 (positive influence): TLR4 [plasma membrane] => s254 [cytosol]
160. re166 (positive influence): TLR4 [plasma membrane] => s257 [cytosol]
161. re167 (positive influence): s254 [cytosol] => s260 [cytosol]
162. re168 (positive influence): s257 [cytosol] => s263 [cytosol]
163. re169 (positive influence): s260 [cytosol] => s215 [cytosol]
164. re170 (positive influence): s263 [cytosol] => s215 [cytosol]
165. re171 (positive influence): CD40LG [extracellular region] => CD40 [plasma membrane]
166. re172 (heterodimer association): TRAF6 [cytosol] + CD40 [plasma membrane] => s273 [cytosol]
167. re173 (positive influence): s273 [cytosol] => s215 [cytosol]
168. re174 (heterodimer association): CD40 [plasma membrane] + s270 [cytosol] => s276 [cytosol]
169. re175 (positive influence): s276 [cytosol] => MAP3K14 [cytosol]
170. re176 (positive influence): TNFSF11 [extracellular region] => TNFRSF11A [plasma membrane]
171. re177 (heterodimer association): TNFRSF11A [plasma membrane] + s284 [cytosol] => s287 [cytosol]
172. re178 (positive influence): s287 [cytosol] => s215 [cytosol]
173. re179 (positive influence): s287 [cytosol] => MAP3K14 [cytosol]
174. re180 (positive influence): MAP3K14 [cytosol] => s215 [cytosol]
175. re181 (positive influence): s292 [extracellular region] => LTBR [plasma membrane]
176. re182 (positive influence): TNFSF14 [extracellular region] => LTBR [plasma membrane]
177. re183 (heterodimer association): s297 [cytosol] + LTBR [plasma membrane] => s300 [cytosol]
178. re184 (positive influence): s300 [cytosol] => MAP3K14 [cytosol]
179. re185 (positive influence): TNFSF13B [extracellular region] => TNFRSF13C [plasma membrane]
180. re186 (positive influence): s318 [cytosol] => BTK [cytosol]
181. re187 (positive influence): s318 [cytosol] => MAP3K14 [cytosol]
182. re188 (positive influence): s313 [cytosol] => MAP3K14 [cytosol]
183. re189 (heterodimer association): s270 [cytosol] + LTBR [plasma membrane] => s313 [cytosol]
184. re190 (heterodimer association): s270 [cytosol] + TNFRSF13C [plasma membrane] => s318 [cytosol]
185. re191 (unknown positive influence): Virus [extracellular region] => DDX58 [plasma membrane]
186. re192 (positive influence): DDX58 [plasma membrane] => TRAF2/6 [cytosol]
187. re193 (positive influence): TRAF2/6 [cytosol] => s215 [cytosol]
188. re194 (positive influence): Antigen [extracellular region] => s329 [plasma membrane]
189. re195 (positive influence): s329 [plasma membrane] => s333 [cytosol]
190. re196 (positive influence): MHC/Antigen [extracellular region] => s337 [plasma membrane]
191. re197 (positive influence): s337 [plasma membrane] => LAT [cytosol]
192. re198 (positive influence): LAT [cytosol] => PLCG1 [cytosol]
193. re199 (positive influence): s333 [cytosol] => PLCG2 [cytosol]
194. re200 (positive influence): PLCG1 [cytosol] => DAG [cytosol]
195. re201 (positive influence): PLCG1 [cytosol] => IP3 [cytosol]
196. re202 (positive influence): PLCG2 [cytosol] => DAG [cytosol]
197. re203 (positive influence): PLCG2 [cytosol] => IP3 [cytosol]
198. re204 (unknown positive influence): IP3 [cytosol] => Ca2+ [cytosol]
199. re205 (positive influence): DAG [cytosol] => PRKCB [cytosol]
200. re206 (positive influence): Ca2+ [cytosol] => PRKCB [cytosol]
201. re207 (positive influence): PRKCB [cytosol] => s345 [cytosol]
202. re208 (positive influence): s345 [cytosol] => s349 [cytosol]
   KEGG；NF-KAPPAB Signaling pathway
203. re209 (positive influence): GNA12 [cytosol] => ARHGEF12 [cytosol]
204. re210 (positive influence): F2 [extracellular region] => F2R [plasma membrane]
205. re211 (positive influence): F2R [plasma membrane] => GNA12 [cytosol]
206. re212 (positive influence): EGF [extracellular region] => EGFR [plasma membrane]
207. re213 (positive influence): EGFR [plasma membrane] => Sos [cytosol]
208. re214 (positive influence): HRAS [cytosol] => ARHGEF6 [cytosol]
209. re215 (positive influence): FN1 [extracellular region] => ITGAL [plasma membrane]
210. re216 (positive influence): ITGAL [plasma membrane] => SRC (phosphorylated) [cytosol]
211. re217 (negative influence): ARHGAP35 (phosphorylated) [cytosol] => RHOA [cytosol] (active)
212. re218: ARHGAP35 [cytosol] => ARHGAP35 (phosphorylated) [cytosol]
   catalyst: SRC (phosphorylated) [cytosol]
213. re219 (positive influence): ITGAL [plasma membrane] => s363 [cytosol]
214. re220 (positive influence): s363 [cytosol] =>  DOCK1 [cytosol]
215. re221 (positive influence):  DOCK1 [cytosol] => RAC1 [cytosol]
216. re222 (positive influence): Acetylcholine [extracellular region] => BDKRB1 [plasma membrane]
217. re223 (positive influence): BDKRB1 [plasma membrane] => GNG12 [cytosol]
218. re224 (positive influence): GNG12 [cytosol] => FGD1/3 [cytosol]
219. re225 (positive influence): GNG12 [cytosol] => PAK1 [cytosol]
220. re226 (positive influence): FGD1/3 [cytosol] => CDC42 [cytosol]
221. re229 (positive influence): APC [cytosol] => ARHGEF4 [cytosol]
222. re230 (positive influence): ARHGEF4 [cytosol] => RAC1 [cytosol]
223. re231 (positive influence): VWF [extracellular region] => s375 [plasma membrane]
224. re232 (positive influence): s375 [plasma membrane] => PTK2 (phosphorylated) [cytosol] (active)
225. re233 (positive influence): s375 [plasma membrane] => APC [cytosol]
226. re234 (positive influence): s375 [plasma membrane] => SRC (phosphorylated) [cytosol]
227. re236: PTK2 (phosphorylated) [cytosol] (active) => PTK2 [cytosol]
   catalyst: PTEN [cytosol]
228. re237 (negative influence): PTEN [cytosol] => PIP3 [cytosol]
229. re238 (unknown positive influence): CDC42 [cytosol] => RAC1 [cytosol]
230. re239 (heterodimer association): CAV1 [plasma membrane] + s375 [plasma membrane] => s386 [cytosol]
231. re240 (positive influence): s386 [cytosol] => FYN [cytosol]
232. re241 (positive influence): FYN [cytosol] => Shc [cytosol]
233. re242 (positive influence): EGFR [plasma membrane] => PTK2 (phosphorylated) [cytosol] (active)
234. re243 (positive influence): EGFR [plasma membrane] => Shc [cytosol]
235. re244 (positive influence): EGFR [plasma membrane] => PIK3CA [cytosol]
236. re268 (positive influence): PAK1 [cytosol] => MAP2K1 [cytosol]
237. re269 (heterodimer association): s375 [plasma membrane] + PKC [cytosol] => s379 [cytosol]
238. re270 (unknown positive influence): RAC1 [cytosol] => MAPK8 [cytosol]
239. re271 (positive influence): VAV1 [cytosol] => RAC1 [cytosol]
240. re272 (positive influence): DOCK1 [cytosol] => RAC1 [cytosol]
241. re273 (heterodimer association): ACTA2 [cytosol] + MYLK [cytosol] => s513 [cytosol]
242. re274 (heterodimer association): ACTA2 [cytosol] + MYL2 [cytosol] => s516 [cytosol]
243. re275 (heterodimer association): MYH2 [cytosol] + ACTA2 [cytosol] => s520 [cytosol]
244. re276 (positive influence): PIP2 [cytosol] => ACTN2 [cytosol]
245. re277 (positive influence): TGFB [extracellular region] => s526 [plasma membrane]
   KEGG TGF-beta signaling pathway - Homo sapiens (human)